Organism: Homo sapiens

Regulation collected from pathway and interaction resources:
- CAMK2A (Calcium/calmodulin-dependent protein kinase type II subunit alpha) activates [this gene product] [HPRD, NetworKIN, PhosphoPoint, PhosphoSite, SIGNOR, iPTMnet, phosphoELM; PMID 11359875, 11502746, 12421349, 1347949, 1680128, 17570479, 6150037, 7901013, 16626642, 24055376, 34031189, 34238765]
- MAPKAPK2 (MAP kinase-activated protein kinase 2) activates [this gene product] [HPRD, HPRD-phos, PhosphoPoint, PhosphoSite, SIGNOR, Wang, iPTMnet, phosphoELM; PMID 11359875, 6150037, 7901013, 12421349, 1680128, 14570886, 24947669, 28637871, 33456492, 9553069, 9920892]
- MAPK3 (Mitogen-activated protein kinase 3) activates [this gene product] [HPRD, Kinexus, PhosphoPoint, PhosphoSite, REACH, SIGNOR, Sparser, iPTMnet; PMID 1347949, 14570886, 1973163, 19945993, 23321789, 23970867, 7901013]
- CAMK2B (Calcium/calmodulin-dependent protein kinase type II subunit beta) acts on [this gene product] [Kinexus, PhosphoPoint, PhosphoSite; PMID 11359875, 12421349, 1680128, 1973163, 6150037, 7901013]
- MAPK1 (Mitogen-activated protein kinase 1) activates [this gene product] [HPRD, Kinexus, PhosphoPoint, PhosphoSite, REACH, SIGNOR, Sparser, Wang, iPTMnet; PMID 14570886, 1973163, 19945993, 23321789, 23970867, 7901013]
- RPS6KA3 (Ribosomal protein S6 kinase alpha-3) activates [this gene product] [HPRD, NetworKIN, PhosphoSite, SIGNOR, iPTMnet, phosphoELM; PMID 17570479, 16644734, 1680128, 19833152, 7901013, 12421349]
- CDK5 (Cyclin-dependent kinase 5) activates [this gene product] [SIGNOR, Sparser, Wang, phosphoELM; PMID 15447670, 15471880, 16412098, 19363486, 21392500]
- CAMK2D (Calcium/calmodulin-dependent protein kinase type II subunit delta) acts on [this gene product] [PhosphoPoint, PhosphoSite; PMID 11359875, 1680128, 6150037, 7901013]
- CAMK2G (Calcium/calmodulin-dependent protein kinase type II subunit gamma) activates [this gene product] [HPRD, PhosphoPoint, PhosphoSite, SIGNOR, iPTMnet, phosphoELM; PMID 11359875, 6150037, 1680128, 7901013]
- PRKACA (cAMP-dependent protein kinase catalytic subunit alpha) activates [this gene product] [HPRD, Kinexus, PhosphoPoint, PhosphoSite, SIGNOR, iPTMnet, phosphoELM; PMID 11359875, 2874140, 12421349, 7901013]
- GDNF (Glial cell line-derived neurotrophic factor) activates [this gene product] [REACH, Sparser, Wang; PMID 24410633, 29349573, 31538765]
- MAPKAPK5 (MAP kinase-activated protein kinase 5) activates [this gene product] [HPRD, Kinexus, PhosphoSite, REACH, SIGNOR, iPTMnet, phosphoELM; PMID 1973163, 12421349, 24947669]
- RPS6KA5 (Ribosomal protein S6 kinase alpha-5) activates [this gene product] [HPRD, Kinexus, PhosphoPoint, PhosphoSite, SIGNOR, iPTMnet, phosphoELM; PMID 12421349, 11359875, 7901013]
- CNTF (Ciliary neurotrophic factor) activates [this gene product] [Sparser, Wang; PMID 30209240]
- IL1B (Interleukin-1 beta) activates [this gene product] [REACH, Wang; PMID 30013513]
- MAPK14 (Mitogen-activated protein kinase 14) activates [this gene product] [NetworKIN, Wang; PMID 17570479]
- SNCA (Alpha-synuclein) inhibits [this gene product] [HPRD, KEGG, Wang; PMID 11943812]
- Signalling regulators without a cited paper, each activates [this gene product]: AR, ATF2, BDNF, EDN1, EPHX1, FGF13, GLP1R, MAPK11 [Wang]
- Signalling regulators without a cited paper, each inhibits [this gene product]: FOS, FOSB, GAL, JUN, TYMS [Wang]; PPP2R5D [NCI-PID, Wang]
- Signalling regulators without a cited paper, each acts on [this gene product]: PRKX, PRKY [HPRD, PhosphoSite, phosphoELM]
- FOSB+JUN complex induces transcription of [this gene product] [ExTRI, GEREDB, NTNU.Curated, TFactS; PMID 10842166, 10849669, 10908602, 11281649, 12181441, 12670703, 1352985, 1383560, 1687822, 18992715, 19060113, 19912882, 7907909, 7908942, 7909583, 8597411, 8769893, 9387881, 9645965, 9729288, 9751166]
- FOSB+JUNB complex induces transcription of [this gene product] [ExTRI, GEREDB, NTNU.Curated, TFactS; PMID 10842166, 10849669, 10908602, 11281649, 12181441, 12670703, 1352985, 1383560, 1687822, 18992715, 19060113, 19912882, 7907909, 7908942, 7909583, 8597411, 8769893, 9387881, 9645965, 9729288, 9751166]
- FOSB+JUND complex induces transcription of [this gene product] [ExTRI, GEREDB, NTNU.Curated, TFactS; PMID 10842166, 10849669, 10908602, 11281649, 12181441, 12670703, 1352985, 1383560, 1687822, 18992715, 19060113, 19912882, 7907909, 7908942, 7909583, 8597411, 8769893, 9387881, 9645965, 9729288, 9751166]
- FOSL1+JUN complex induces transcription of [this gene product] [ExTRI, GEREDB, NTNU.Curated, TFactS; PMID 10842166, 10849669, 10908602, 11281649, 12181441, 12670703, 1352985, 1383560, 1687822, 18992715, 19060113, 19912882, 7907909, 7908942, 7909583, 8597411, 8769893, 9387881, 9645965, 9729288, 9751166]
- FOSL1+JUNB complex induces transcription of [this gene product] [ExTRI, GEREDB, NTNU.Curated, TFactS; PMID 10842166, 10849669, 10908602, 11281649, 12181441, 12670703, 1352985, 1383560, 1687822, 18992715, 19060113, 19912882, 7907909, 7908942, 7909583, 8597411, 8769893, 9387881, 9645965, 9729288, 9751166]
- FOSL1+JUND complex induces transcription of [this gene product] [ExTRI, GEREDB, NTNU.Curated, TFactS; PMID 10842166, 10849669, 10908602, 11281649, 12181441, 12670703, 1352985, 1383560, 1687822, 18992715, 19060113, 19912882, 7907909, 7908942, 7909583, 8597411, 8769893, 9387881, 9645965, 9729288, 9751166]
- FOSL2+JUN complex induces transcription of [this gene product] [ExTRI, GEREDB, NTNU.Curated, TFactS; PMID 10842166, 10849669, 10908602, 11281649, 12181441, 12670703, 1352985, 1383560, 1687822, 18992715, 19060113, 19912882, 7907909, 7908942, 7909583, 8597411, 8769893, 9387881, 9645965, 9729288, 9751166]
- FOSL2+JUNB complex induces transcription of [this gene product] [ExTRI, GEREDB, NTNU.Curated, TFactS; PMID 10842166, 10849669, 10908602, 11281649, 12181441, 12670703, 1352985, 1383560, 1687822, 18992715, 19060113, 19912882, 7907909, 7908942, 7909583, 8597411, 8769893, 9387881, 9645965, 9729288, 9751166]
- FOSL2+JUND complex induces transcription of [this gene product] [ExTRI, GEREDB, NTNU.Curated, TFactS; PMID 10842166, 10849669, 10908602, 11281649, 12181441, 12670703, 1352985, 1383560, 1687822, 18992715, 19060113, 19912882, 7907909, 7908942, 7909583, 8597411, 8769893, 9387881, 9645965, 9729288, 9751166]
- FOS+JUN complex induces transcription of [this gene product] [ExTRI, GEREDB, NTNU.Curated, TFactS; PMID 10842166, 10849669, 10908602, 11281649, 12181441, 12670703, 1352985, 1383560, 1687822, 18992715, 19060113, 19912882, 7907909, 7908942, 7909583, 8597411, 8769893, 9387881, 9645965, 9729288, 9751166]
- FOS+JUNB complex induces transcription of [this gene product] [ExTRI, GEREDB, NTNU.Curated, TFactS; PMID 10842166, 10849669, 10908602, 11281649, 12181441, 12670703, 1352985, 1383560, 1687822, 18992715, 19060113, 19912882, 7907909, 7908942, 7909583, 8597411, 8769893, 9387881, 9645965, 9729288, 9751166]
- FOS+JUND complex induces transcription of [this gene product] [ExTRI, GEREDB, NTNU.Curated, TFactS; PMID 10842166, 10849669, 10908602, 11281649, 12181441, 12670703, 1352985, 1383560, 1687822, 18992715, 19060113, 19912882, 7907909, 7908942, 7909583, 8597411, 8769893, 9387881, 9645965, 9729288, 9751166]
- JUN complex induces transcription of [this gene product] [ExTRI, GEREDB, NTNU.Curated, TFactS; PMID 10842166, 10849669, 10908602, 11281649, 12181441, 12670703, 1352985, 1383560, 1687822, 18992715, 19060113, 19912882, 7907909, 7908942, 7909583, 8597411, 8769893, 9387881, 9645965, 9729288, 9751166]
- JUNB complex induces transcription of [this gene product] [ExTRI, GEREDB, NTNU.Curated, TFactS; PMID 10842166, 10849669, 10908602, 11281649, 12181441, 12670703, 1352985, 1383560, 1687822, 18992715, 19060113, 19912882, 7907909, 7908942, 7909583, 8597411, 8769893, 9387881, 9645965, 9729288, 9751166]
- JUNB+JUND complex induces transcription of [this gene product] [ExTRI, GEREDB, NTNU.Curated, TFactS; PMID 10842166, 10849669, 10908602, 11281649, 12181441, 12670703, 1352985, 1383560, 1687822, 18992715, 19060113, 19912882, 7907909, 7908942, 7909583, 8597411, 8769893, 9387881, 9645965, 9729288, 9751166]
- JUND complex induces transcription of [this gene product] [ExTRI, GEREDB, NTNU.Curated, TFactS; PMID 10842166, 10849669, 10908602, 11281649, 12181441, 12670703, 1352985, 1383560, 1687822, 18992715, 19060113, 19912882, 7907909, 7908942, 7909583, 8597411, 8769893, 9387881, 9645965, 9729288, 9751166]
- JUN+JUNB complex induces transcription of [this gene product] [ExTRI, GEREDB, NTNU.Curated, TFactS; PMID 10842166, 10849669, 10908602, 11281649, 12181441, 12670703, 1352985, 1383560, 1687822, 18992715, 19060113, 19912882, 7907909, 7908942, 7909583, 8597411, 8769893, 9387881, 9645965, 9729288, 9751166]
- JUN+JUND complex induces transcription of [this gene product] [ExTRI, GEREDB, NTNU.Curated, TFactS; PMID 10842166, 10849669, 10908602, 11281649, 12181441, 12670703, 1352985, 1383560, 1687822, 18992715, 19060113, 19912882, 7907909, 7908942, 7909583, 8597411, 8769893, 9387881, 9645965, 9729288, 9751166]
- NR4A2 (Nuclear receptor subfamily 4 group A member 2) induces transcription of [this gene product] [ExTRI, GEREDB, NTNU.Curated, PAZAR, TFactS; PMID 10457011, 10800925, 10924322, 11299318, 12694388, 14559918, 16252282, 16723737, 17038671, 17184956, 17681692, 17890097, 18784308, 20533997, 21922608, 22066143, 22514272, 23240065, 23977047]
- CREB1 (Cyclic AMP-responsive element-binding protein 1) induces transcription of [this gene product] [ExTRI, GEREDB, NTNU.Curated, RegNetwork, TFactS, TRED, TRRUST, DoRothEA confidence A; PMID 10407170, 11108136, 11238722, 15240392, 16452470, 16893419, 20367754, 9038229, 9645965]
- PITX3 (Pituitary homeobox 3) induces transcription of [this gene product] [ExTRI, GOA, TRRUST, DoRothEA confidence D; PMID 10800925, 11299318, 15950611, 17184956, 19825428, 21368136, 22223473]
- EGR1 (Early growth response protein 1) induces transcription of [this gene product] [ExTRI, PAZAR, TFactS, TRRUST, DoRothEA confidence A; PMID 10842166, 12670703, 16515541, 20124442, 20965158, 24227652]
- CREM (cAMP-responsive element modulator) represses transcription of [this gene product] [ExTRI, GEREDB, TRRUST, DoRothEA confidence D; PMID 10660577, 11108136, 11438978, 20367754, 8810303]
- FOS (Protein c-Fos) induces transcription of [this gene product] [ExTRI, NTNU.Curated, TFactS; PMID 12181441, 1383560, 19912882, 7909583, 9729288]
- JUN (Transcription factor Jun) induces transcription of [this gene product] [ExTRI, GEREDB, NTNU.Curated, RegNetwork, TFactS, TRED, DoRothEA confidence D; PMID 1383560, 16515541, 1972929, 19912882, 9645965]
- SP1 (Transcription factor Sp1) induces transcription of [this gene product] [ExTRI, TFactS, TRRUST, DoRothEA confidence D; PMID 10842166, 12670703, 14651963, 20124442, 9751166]
- SRY (Sex-determining region Y protein) induces transcription of [this gene product] [ExTRI, TRRUST, DoRothEA confidence D; PMID 15464265, 19809364, 20124442, 22568433]
- AR (Androgen receptor) induces transcription of [this gene product] [ExTRI, GEREDB, HTRIdb, TRRUST, DoRothEA confidence D; PMID 16356647, 20610535]
- ESR1 (Estrogen receptor) induces transcription of [this gene product] [ExTRI, NTNU.Curated, PAZAR, DoRothEA confidence D; PMID 15935066, 19818101]
- FOXA1 (Hepatocyte nuclear factor 3-alpha) induces transcription of [this gene product] [ExTRI, GEREDB, NTNU.Curated, PAZAR, DoRothEA confidence D; PMID 17596284, 23637192]
- FOXA2 (Hepatocyte nuclear factor 3-beta) induces transcription of [this gene product] [ExTRI, GEREDB, NTNU.Curated; PMID 17596284, 23637192]
- SFPQ (Splicing factor, proline- and glutamine-rich) represses transcription of [this gene product] [ExTRI, GOA, NTNU.Curated, SIGNOR, TRRUST; PMID 16731528, 20938049]
- TFAP2A (Transcription factor AP-2-alpha) induces transcription of [this gene product] [ExTRI, RegNetwork, TFactS, TRED, TRRUST, DoRothEA confidence A; PMID 11146001, 9751166]
- ARNT (Aryl hydrocarbon receptor nuclear translocator) represses transcription of [this gene product] [ExTRI, SIGNOR; PMID 17457889]
- ATF1 (Cyclic AMP-dependent transcription factor ATF-1) induces transcription of [this gene product] [ExTRI, GEREDB, NTNU.Curated, RegNetwork, TRED, TRRUST, DoRothEA confidence A; PMID 11108136]
- ETV1 (ETS translocation variant 1) induces transcription of [this gene product] [ExTRI, NTNU.Curated; PMID 20357122]
- FOSB (Protein FosB) induces transcription of [this gene product] [ExTRI, NTNU.Curated; PMID 7909583]
- FOSL2 (Fos-related antigen 2) induces transcription of [this gene product] [NTNU.Curated; PMID 10908602]
- HOXA4 (Homeobox protein Hox-A4) induces transcription of [this gene product] [RegNetwork, TRED, TRRUST, DoRothEA confidence A; PMID 12670698]
- HOXA5 (Homeobox protein Hox-A5) induces transcription of [this gene product] [RegNetwork, TRED, TRRUST, DoRothEA confidence A; PMID 12670698]
- JUND (Transcription factor JunD) induces transcription of [this gene product] [ExTRI, NTNU.Curated; PMID 12181441]
- NPAS1 (Neuronal PAS domain-containing protein 1) represses transcription of [this gene product] [ExTRI, GEREDB, SIGNOR; PMID 17457889]
- NR3C1 (Glucocorticoid receptor) induces transcription of [this gene product] [ExTRI, GEREDB, NTNU.Curated; PMID 19476543]
- PARK7 (Parkinson disease protein 7) induces transcription of [this gene product] [GOA; PMID 16731528]
- PGR (Progesterone receptor) induces transcription of [this gene product] [ExTRI, NTNU.Curated; PMID 21815951]
- REST (RE1-silencing transcription factor) inhibits (majority of sources) or activates [this gene product] [ExTRI, GEREDB, NTNU.Curated, PAZAR, TFactS, TRRUST, DoRothEA confidence D; PMID 16764822]
- Transcription factors without a cited paper, each induces transcription of [this gene product]: GSC2, RARB, RXRA [TFactS]
- Transcription factors without a cited paper, each regulates transcription of [this gene product]: STAT1 [KEGG, PAZAR, DoRothEA confidence A]
- hsa-miR-1-3p targets the mRNA of [this gene product] [miRTarBase; PMID 25512392]
- Small molecules without a cited paper, each acts on [this gene product]: 2733335, 3397, 71184 [CancerDrugsDB]
- Phosphorylation at Thr8 by MAPK3 [KEA; PMID 1973163]; MAPK1 [KEA; PMID 1973163]
- Phosphorylation at Ser19 by CAMK2A [HPRD, KEA, PhosphoSite, SIGNOR, phosphoELM; PMID 11359875, 1680128, 17570479, 6150037, 7901013]; CAMK2B [KEA; PMID 11359875, 1680128, 1973163, 6150037, 7901013]; MAPKAPK2 [HPRD, KEA, PhosphoSite, SIGNOR, phosphoELM; PMID 11359875, 6150037, 7901013, 1680128]; CAMK2G [HPRD, KEA, PhosphoSite, SIGNOR, phosphoELM; PMID 11359875, 1680128, 6150037, 7901013]; CAMK2D [KEA; PMID 11359875, 1680128, 6150037, 7901013]; MAPKAPK5 [HPRD, KEA, PhosphoSite, REACH, SIGNOR, phosphoELM; PMID 1973163, 12421349, 24947669]
- Phosphorylation at Ser31 by CDK5 [KEA; PMID 15447670, 15471880, 16412098]; MAPK3 [PhosphoSite]; MAPK1 [PhosphoSite]
- Phosphorylation at Ser35 by CAMK2A [PhosphoSite]; MAPK3 [PhosphoSite]
- Phosphorylation at Ser36 by PRKACA [KEA; PMID 11359875]
- Phosphorylation at Ser40 by MAPKAPK2 [HPRD, KEA, PhosphoSite, SIGNOR, phosphoELM; PMID 7901013, 11359875, 12421349]; RPS6KA3 [KEA, PhosphoSite, SIGNOR; PMID 17570479, 12421349, 7901013]; RPS6KA5 [HPRD, KEA, PhosphoSite, SIGNOR, phosphoELM; PMID 11359875, 12421349, 7901013]; PRKACA [HPRD, KEA, PhosphoSite, SIGNOR, phosphoELM; PMID 11359875, 12421349, 7901013]; CAMK2A [PhosphoSite]; MAPKAPK5 [PhosphoSite]
- Phosphorylation at Ser44 by MAPKAPK2 [PhosphoSite]; CAMK2A [PhosphoSite]; RPS6KA3 [PhosphoSite]; PRKACA [PhosphoSite]
- Phosphorylation at Ser58 by MAPK3 [PhosphoSite]; MAPK1 [PhosphoSite]
- Phosphorylation at Ser62 by MAPK3 [HPRD, KEA, PhosphoSite, REACH, SIGNOR, Sparser; PMID 14570886, 19945993, 23321789, 23970867, 7901013]; MAPK1 [HPRD, KEA, PhosphoSite, REACH, SIGNOR, Sparser; PMID 14570886, 19945993, 23321789, 23970867, 7901013]
- Phosphorylation at Ser67 by CAMK2A [KEA; PMID 11502746, 12421349, 1347949, 1680128]; MAPKAPK2 [PhosphoSite]; RPS6KA3 [PhosphoSite]; PRKACA [PhosphoSite]
- Phosphorylation at Ser71 by CAMK2A [HPRD, KEA, PhosphoSite, phosphoELM; PMID 11502746, 12421349, 1347949, 1680128]; RPS6KA3 [HPRD, PhosphoSite, SIGNOR, phosphoELM; PMID 12421349, 7901013]; RPS6KA5 [HPRD, KEA, PhosphoSite, phosphoELM; PMID 12421349]; PRKACA [HPRD, KEA, PhosphoSite, phosphoELM; PMID 12421349]; CAMK2B [KEA; PMID 12421349]; MAPKAPK2 [HPRD, PhosphoSite, phosphoELM]; MAPKAPK5 [HPRD, PhosphoSite, phosphoELM]; PAK4 [PhosphoSite]; PRKX [HPRD, PhosphoSite, phosphoELM]; PRKY [HPRD, PhosphoSite, phosphoELM]
- Phosphorylation at Ser404 by MAPKAPK2 [PhosphoSite]; MAPKAPK5 [PhosphoSite]
- Phosphorylation at Ser435 by MAPKAPK2 [HPRD, PhosphoSite]; MAPKAPK5 [HPRD, PhosphoSite]
- Binding partners, no direction known: NFIC [HINT, HuRI; PMID 33961781]; [this gene product] [HINT, HuRI, IntAct; PMID 35013193, 32296183]; YWHAZ [HINT, HPRD, Lit-BM-17; PMID 18181650, 19801645, 34031189, 11359875]

Intercellular roles and location: extracellular, intracellular, receptor

Target: TH
Identifier: P07101
Protein name: Tyrosine 3-monooxygenase